Organism: Homo sapiens
Source: CORUM
Purification: affinity chromatography technology
Reference: PMID 14576168

Subunits (3):
- MED18 (mediator complex subunit 18): Mediator of RNA polymerase II transcription subunit 18
- MED20 (mediator complex subunit 20): Mediator of RNA polymerase II transcription subunit 20
- MED29 (mediator complex subunit 29): Mediator of RNA polymerase II transcription subunit 29

Complex: MED18-MED20-MED29 mediator subcomplex
Functions: protein binding; nucleus; positive regulation of DNA-templated transcription; regulation of DNA-binding transcription factor activity
